Furosemide
organism not stated, Comparative Toxicogenomics Database, MeSH D005665

Furosemide results in decreased activity of protein:
- SLC12A1 (PMID 15976003)
- SLC12A2 (PMID 23880158)

Interactions in context:
- Furosemide binds to and results in decreased activity of GABRA6 protein (PMID 12367619)
